MNXR186186: reaction in the MetaNetX namespace

Reaction: 5,6,7,8-tetrahydromethanopterin + a [methyl-Co(III) corrinoid Fe-S protein] = a [Co(I) methanol-specific corrinoid protein]
Not balanced or not checked.
Compounds:
- 5,6,7,8-tetrahydromethanopterin (MNXM1103753; chebi:58103), C30H42N6O16P, charge -3, SMILES C[C@@H]1NC2=C(N[C@H]1[C@@H](C)NC1=CC=C(C[C@H](O)[C@H](O)[C@H](O)CO[C@H]3O[C@H](COP(=O)([O-])O[C@@H](CCC(=O)[O-])C(=O)[O-])[C@@H](O)[C@H]3O)C=C1)C(=O)NC(N)=N2
- a [methyl-Co(III) corrinoid Fe-S protein] (MNXM8875; metacycM:Methylated-corrinoid-Fe-S-Proteins), C68H98CoN16O16P*2, charge 2, SMILES [*]N[C@@H](CC1=CNC=[NH+]1)C([*])=O.COC1=CC=C2C(=C1)[NH+]=CN2[C@H]1O[C@H](CO)[C@@H](OP(=O)([O-])O[C@H](C)CNC(=O)CC[C@@]2(C)C3=C(C)C4=[N+]5C(=CC6=[N+]7C(=C(C)C8=[N+]9[C@@](C)([C@@H]([C@@H]2CC(N)=O)N3[Co-2]579C)[C@@](C)(CC(N)=O)[C@@H]8CCC(N)=O)[C@@](C)(CC(N)=O)[C@@H]6CCC(N)=O)C(C)(C)[C@@H]4CCC(N)=O)[C@H]1O
- a [Co(I) methanol-specific corrinoid protein] (MNXM12292; metacycM:MTAC), C54H79CoN14O9*2, charge 0, SMILES [*]N[C@@H](CC1=CNC=[N+]1[Co-4]123N4C5=C(C)C6=[N+]1C(=CC1=[N+]2C(=C(C)C2=[N+]3[C@@](C)([C@H]4[C@H](CC(N)=O)[C@@]5(C)CCC(=O)NC[C@@H](C)O)[C@@](C)(CC(N)=O)[C@@H]2CCC(N)=O)[C@@](C)(CC(N)=O)[C@@H]1CCC(N)=O)C(C)(C)[C@@H]6CCC(N)=O)C([*])=O

The same reaction in each source database:
- ModelSEED rxn45243: H4MPT + Methylated-corrinoid-Fe-S-Proteins = H+ + MTAC
